Equation: 1-O-(4-hydroxy-3-methoxybenzoyl)-beta-D-glucose + cyanidin 3-O-beta-D-glucoside = cyanidin 3,7-di-O-beta-D-glucoside + vanillate
Left side:
- 1-O-(4-hydroxy-3-methoxybenzoyl)-beta-D-glucose [1-O-vanilloyl-β-D-glucose]: CHEBI:71512; formula C14H18O9, charge 0; SMILES COc1cc(C(=O)O[C@@H]2O[C@H](CO)[C@@H](O)[C@H](O)[C@H]2O)ccc1O
- cyanidin 3-O-beta-D-glucoside [cyanidin 3-O-β-D-glucoside(1−)]: CHEBI:77857; formula C21H19O11, charge -1; SMILES [O-]c1cc([O-])c2cc(O[C@@H]3O[C@H](CO)[C@@H](O)[C@H](O)[C@H]3O)c(-c3ccc(O)c(O)c3)[o+]c2c1
Right side:
- cyanidin 3,7-di-O-beta-D-glucoside [cyanidin 3,7-di-O-β-D-glucoside betaine]: CHEBI:71513; formula C27H30O16, charge 0; SMILES [O-]c1cc(O[C@@H]2O[C@H](CO)[C@@H](O)[C@H](O)[C@H]2O)cc2[o+]c(-c3ccc(O)c(O)c3)c(O[C@@H]3O[C@H](CO)[C@@H](O)[C@H](O)[C@H]3O)cc12
- vanillate: CHEBI:16632; formula C8H7O4, charge -1; SMILES COc1cc(C(=O)[O-])ccc1O
Reaction SMILES (left to right): COC1=CC(C(=O)O[C@@H]2O[C@H](CO)[C@@H](O)[C@H](O)[C@H]2O)=CC=C1O.[O-]C1=CC([O-])=C2C=C(O[C@@H]3O[C@H](CO)[C@@H](O)[C@H](O)[C@H]3O)C(C3=CC=C(O)C(O)=C3)=[O+]C2=C1>>[O-]C1=CC(O[C@@H]2O[C@H](CO)[C@@H](O)[C@H](O)[C@H]2O)=CC2=[O+]C(C3=CC(O)=C(O)C=C3)=C(O[C@@H]3O[C@H](CO)[C@@H](O)[C@H](O)[C@H]3O)C=C12.COC1=CC(C(=O)[O-])=CC=C1O
Status: approved, chemically balanced.

Enzymes curated in Swiss-Prot (1 proteins, 1 organisms):
- Delphinium grandiflorum (Siberian larkspur) (Delphinium sinense): AA7GT (E3W9M3; experimental; PMID:20971893)

Literature: PMID:20971893

Enzyme classification: EC 2.4.1.300, cyanidin 3-O-glucoside 7-O-glucosyltransferase (acyl-glucose)
Gene Ontology function: GO:0102457 cyanidin 3-O-glucoside 7-O-glucosyltransferase (acyl-glucose) activity
Cross-references: MetaCyc RXN-13969; KEGG R10259
Rhea entry RHEA:35431.
